Pathway figure: Genome-enabled discovery of anthraquinone biosynthesis in Senna tora
Paper: Genome-enabled discovery of anthraquinone biosynthesis in Senna tora. Sang-Ho Kang, et al. Nat Commun. 2020;11:5875. PMC7674472, F3

Caption: a (i) Extracted ion chromatograms (EIC) for the compound with the mass 319.08 Da in reaction mixtures containing malonyl-CoA as substrate and chalcone synthase-like (CHS-L9) (STO07G228250), chalcone synthase (CHS) (STO03G058250), or heat-denatured CHS-L9. (ii) EIC for the mass 335.13 Da in reaction mixtures containing 13C3-malonyl-CoA containing CHS-L9 or heat-denatured CHS-L9 enzyme. Dots in the structure represent 13C-labeled carbons. b (i) EIC for the mass 301.07 Da in reaction mixtures containing malonyl-CoA as substrate containing CHS-L9, CHS, or heat-denatured CHS-L9. The inset shows a zoomed region of the EIC chromatogram. (ii) EIC for the mass 317.12 Da in reaction mixtures containing 13C3-malonyl-CoA containing CHS-L9 or heat-denatured CHS-L9 enzyme. c PKS-mediated biosynthetic pathway of anthraquinones. Two pathway intermediates, atrochrysone carboxylic acid and endocrocin anthrone, were produced in the CHS-L9-catalyzed reaction mixture.
